2,4-dienoyl-CoA reductase, mitochondrial (gene DECR1, UniProt Q16698, HMDBP01040, locus 8q21.3); also called 2,4-dienoyl-CoA reductase [NADPH], 4-enoyl-CoA reductase [NADPH]

Organism: Homo sapiens
Type: enzyme
EC: 1.3.1.124
Location: Mitochondrion
General function: Involved in oxidoreductase activity
Specific function: Auxiliary enzyme of beta-oxidation. It participates in the metabolism of unsaturated fatty enoyl-CoA esters having double bonds in both even- and odd-numbered positions. Catalyzes the NADP-dependent reduction of 2,4-dienoyl-CoA to yield trans-3-enoyl-CoA.
Domains: adh_short (PF00106)

Reactions:
Trans-2,3-didehydroacyl-CoA+NADP = trans,trans-2,3,4,5-tetradehydroacyl-CoA+NADPH (experimental data)

Associated metabolites:
NADP; NADPH; trans-3-Hexenoyl-CoA

Gene Ontology:
Biological process: protein homotetramerization; fatty acid beta-oxidation
Cellular component: mitochondrial matrix; nucleus
Function: binding; catalytic activity; oxidoreductase activity
Molecular function: NADPH binding; 2,4-dienoyl-CoA reductase (NADPH) activity; oxidoreductase activity, acting on NADH or NADPH
Process: metabolic process; oxidation reduction

References:
PMID 15489334, PMID 19608861, PMID 16421571, PMID 7818482, PMID 9403065, PMID 15531764